SLC46A1 (Homo sapiens): relations recorded in Comparative Toxicogenomics Database
Pathway Commons computed the links between genes from records about chemicals. Many just mean that two genes share a chemical or a treatment in the cited papers.

SLC46A1 catalyses a step that precedes the step catalysed by AOX1 [PMID 20444863, 21879757]; F2 [PMID 2030746, 21879757, 35288162]; FPGS [PMID 20072153, 21879757, 25013492]; GJA1 [PMID 17687502, 21879757]; HMOX1 [PMID 12783778, 15226216, 15582353, 16143108, 16356137, 17156779 and 2 more]; INS [PMID 21879757]; MTHFR [PMID 15753437, 19391036, 21879757]; MTR [PMID 15753437, 21879757]; OAS1 [PMID 15732009, 21879757]; PANX1 [PMID 19213873, 21879757]; TCN2 [PMID 15753437, 21879757].
SLC46A1 changes the state of ALB [PMID 16336266, 17156779, 21879757, 27605418]; APP [PMID 17156779, 25211009, 25387246]; AR [PMID 21879757, 25752796]; AVP [PMID 3176582, 21879757]; CASP3 [PMID 18483502, 21879757, 23836430]; CASP7 [PMID 18483502, 21879757, 24967384]; CCL2 [PMID 21879757, 27605418]; CCL3 [PMID 17156779, 23355332]; CHEK1 [PMID 21879757, 22484375]; CREB1 [PMID 21879757, 25575725]; CXCL8 [PMID 19100307, 21879757, 27605418]; DGCR8 [PMID 17156779, 21454614]; DHFR [PMID 21879757, 34953855]; E2F1 [PMID 21879757, 22484375]; GUCY1B1 [PMID 17156779]; IFNG [PMID 16321374, 21879757]; IL13 [PMID 21879757, 27605418]; IL1B [PMID 17156779, 21879757, 23355332, 24444433, 27605418]; IL2 [PMID 16321374, 21879757]; IL6 [PMID 16321374, 19727391, 21879757, 24444433, 27605418]; KAT2B [PMID 21879757, 22484375]; LYZ [PMID 17156779, 23355332]; PARP1 [PMID 17286800, 21879757, 24967384, 30502384]; PGR [PMID 21879757, 25752796]; RB1 [PMID 21879757, 22484375].
SLC46A1 changes the state of SOD2 [PMID 21879757, 25575725]; TNF [PMID 16321374, 17156779, 19727391, 21879757, 23355332]; TNFRSF11B [PMID 15593184, 21879757].
SLC46A1 controls expression of HMOX1 [PMID 17156779].
SLC46A1 controls production of ATP [PMID 21879757].
SLC46A1 has its expression controlled by NOG [PMID 27188386].
SLC46A1 is affected by 17beta-estradiol [PMID 23019147]; 2,3,7,8-tetrachlorodibenzodioxine [PMID 21570461, 22574217]; 4,4'-diisothiocyano-trans-stilbene-2,2'-disulfonic acid [PMID 17475902]; 5-aza-2'-deoxycytidine [PMID 18817749]; 5-formyltetrahydrofolic acid [PMID 17475902]; 5-methyltetrahydrofolic acid [PMID 17475902]; AM-251 [PMID 19145103]; Delta(9)-tetrahydrocannabinol [PMID 19145103]; EC 3.6.3.10 (H(+)/K(+)-exchanging ATPase) inhibitor [PMID 19762432]; FR900359 [PMID 37730182]; N(alpha)-methyl-L-tryptophan [PMID 31054353]; Pemetrexed [PMID 21879757]; S-(1,2-dichlorovinyl)-L-cysteine [PMID 35811015]; aristolochic acid A [PMID 33212167]; benzo[a]pyrene [PMID 27901495, 32234424]; bromosulfophthalein [PMID 17475902, 18174275]; cadmium atom [PMID 17156779, 32645461]; cadmium dichloride [PMID 17156779]; calciol [PMID 22474172]; calcitriol [PMID 16002434, 26485663, 27107558]; cisplatin [PMID 27392435]; copper(II) sulfate [PMID 19549813]; cyclosporin A [PMID 20106945, 25562108]; dorsomorphin [PMID 27188386]; doxorubicin [PMID 29803840].
SLC46A1 is affected by ethyl methanesulfonate [PMID 23649840]; folic acid [PMID 17616776, 20465997]; formaldehyde [PMID 23649840]; hydrogen peroxide [PMID 20044591]; lipopolysaccharide [PMID 25673501, 35811015]; methotrexate [PMID 17475902, 24449571]; methyl methanesulfonate [PMID 23649840]; phenylmercury acetate [PMID 26272509, 27188386]; potassium chromate [PMID 22714537]; pyrimethamine [PMID 19762432]; sodium arsenite [PMID 22714537, 28595984]; sulfasalazine [PMID 17475902, 19762432]; sunitinib [PMID 31533062]; tert-butyl hydroperoxide [PMID 22956110]; tunicamycin [PMID 29453283]; urethane [PMID 28818685]; valproic acid [PMID 23179753, 24383497, 26272509, 27188386, 28001369, 29154799 and 1 more].